Organism: Pseudomonas aeruginosa PAO1
Source: PAMDB

## Proteins
3-ketoacyl-CoA thiolase (fadA, PA3013); Fatty acid oxidation complex subunit alpha (fadB, PA3014)

## Metabolites
(2E)-5-Methylhexa-2,4-dienoyl-CoA; 3-Hydroxy-5-methylhex-4-enoyl-CoA; 3-Methylcrotonyl-CoA; 5-Methyl-3-oxo-4-hexenoyl-CoA; 5-Methylhex-4-enoyl-CoA; 7-Methyl-3-oxo-6-octenoyl-CoA; Acetyl-CoA; Coenzyme A; Water

Pathway: Geraniol degradation (pae00281)